dimethyl sulfate
Homo sapiens, Comparative Toxicogenomics Database, MeSH C007482

Dimethyl sulfate results in decreased expression of protein:
- DNMT1 (PMID 11912126)

Dimethyl sulfate results in increased alkylation of protein:
- MGMT (PMID 8823159)

Dimethyl sulfate results in increased expression of mRNA:
- PMAIP1 (PMID 20713136)

Interactions in context:
- dimethyl sulfate inhibits the reaction [Raloxifene Hydrochloride results in increased expression of HMOX1 mRNA] (PMID 20888885)
- MPG protein results in increased susceptibility to dimethyl sulfate (PMID 15299078)
